Reaction: Celluose (n=500 repeating units, beta-1,4 glc) [side 1] = Celluose (n=500 repeating units, beta-1,4 glc) [side 2]
Mass and charge balanced. Transport between compartments.
Compounds:
- Celluose (n=500 repeating units, beta-1,4 glc) (MNXM148154; biggM:cell500)

The same reaction in each source database:
- BiGG: Celluose (n=500 repeating units, beta-1,4 glc) [model boundary] = Celluose (n=500 repeating units, beta-1,4 glc) [extracellular]

Names: Celluose (n=500 repeating units, beta-1,4 glc) exchange

Source identifiers: BiGG EX_cell500_e
MetaNetX MNXR142936
